Reaction: H2O2 + 4-Hydroxy-3-methoxy-benzenemethanol <-> 2 H2O + 4-Hydroxy-3-methoxy-benzaldehyde (SABIO-RK)

Phanerochaete chrysosporium: lignin peroxidase (EC 1.11.1.14). Source: Mechanistic features of lignin peroxidase-catalyzed oxidation of substituted phenols and 1,2-dimethoxyarenes (PMID 12857756).
  - 4-Hydroxy-3-methoxy-benzenemethanol + H2O2 => 4-Hydroxy-3-methoxy-benzaldehyde + H2O; rate law Michaelis-Menten; pH 3.5; concentration(4-Hydroxy-3-methoxy-benzenemethanol) 0 to 0.002 M, Km(4-Hydroxy-3-methoxy-benzenemethanol) 0.00012 ± 2e-05 M, concentration(H2O2) 0.0003 M, concentration(unknown compound) 2e-07 M, kcat 39 ± 2 s^-1